# The Glutamate:Na+ Symporter (ESS) Family (TC 2.A.27)

Transporter Classification Database family. Class 2: Electrochemical Potential-driven Transporters; subclass 2.A: Porters (uniporters, symporters, antiporters). Superfamily: CPA Superfamily.

Two members of this family have been functionally characterized. Both permeases (called GltS) have 401-402 amino acyl residues with 12 putative α-helical transmembrane spanners. Evidence for a 10 TMS topology has been obtained using translational lacZ and phoA fusions. Both hydrophobic segments that did not prove to be TMSs were glycine-rich (4 or 5 glycines per segment) (Gal et al., 2002). The two domains, of 5 TMSs plus a reentrant or pore-loop each, suggest that these proteins along with CitS in the 2HCT family, (2.A.24) might be members of the 2HCT superfamily (Dobrowolski et al., 2007). The occurrence of these 'helix breaking' residues may account for their exclusion from the membrane.

GltS is a Na+-dependent secondary carrier that transports L- and D-glutamate as well as the toxic analogues α-methyl glutamate and homocysteate (Essenberg, 1984). Homologues are found in many diverse Gram-negative proteobacteria, Synechocystis and Staphylococcus aureus. The family is thus widespread in bacteria but not in archaea or eukaryotes.

Dobrowolski and Lolkema (2009) have pointed to structural and mechanistic similarities between the ESS (TC #2.A.27) and 2-HCT (TC #2.A.24) transporters, as well as the two domain structure of the transporters and the presence and functional importance of the reentrant loops present in both domains. They propose that the conserved GGXG motifs are at the vertex of the reentrant loops.

The transport reaction catalyzed is:

glutamate (out) + Na+ (out) → glutamate (in) + Na+ (in)